Model of the synaptic vesicle (SV) cycle and select proteins involved in distinct steps of SV recycling
Endophilin A and B Join Forces With Clathrin to Mediate Synaptic Vesicle Recycling in Caenorhabditis elegans. Szi-chieh Yu, et al. Front Mol Neurosci. 2018;11:196. PMC6010539, F1

Model of the synaptic vesicle (SV) cycle and select proteins involved in distinct steps of SV recycling. (A) SVs are formed by budding from synaptic endosomes, entering a reserve pool (RP) after filling with neurotransmitter (gray lumen). At the dense projection (DP), SVs approach the plasma membrane (PM; black line) and become docked and primed, forming the readily releasable pool (RRP). After fusion, ultrafast endocytosis retrieves the SV membrane and proteins, forming clear-core large vesicles (LVs), following membrane severing by dynamin (red arcs). The LVs fuse with or transform into synaptic endosomes. Several proteins studied either previously (black dots: UNC-57/endophilin A, green open circles: UNC-26/synaptojanin, red arcs: DYN-1/dynamin; Kittelmann et al., ), or as part of this work (black mesh: CHC-1/clathrin heavy chain, gray dots: ERP-1/endophilin B), affect different steps of the recycling pathway, acting either at the PM or at the synaptic endosome. Roles/sites of action of clathrin and endophilin-related protein (ERP-1; blue text) are not firmly established as yet in C. elegans. (B) Summary of mutant phenotypes as observed at the ultrastructural level, following photostimulation of cholinergic neurons (Kittelmann et al., ): in wild type, LVs form transiently. In the unc-26 mutant, less LVs form, but they do form and are persistent, as they cannot be efficiently broken down. In the dyn-1 mutant, LVs are formed but cannot be pinched off the PM, and smaller vesicles emerge from these structures (possibly new SVs) that can also not be pinched off. LVs that were formed nonetheless are accumulating and cannot be processed to SVs efficiently.

Text mining of the figure suggests these Caenorhabditis elegans genes: unc-57, unc-26, chc-1, dyn-1
